Level of organisation: Molecular
Cell type: eukaryotic cell
Component: process signaling (GO:0023052), object nuclear receptor subfamily 1 group I member 2 (PR:000011397), action increased
Downstream events: Induction, Upregulation of glucuronyltransferase activity; Up Regulation, CD36; Decreased, insulin-induced gene 1 (INSIG1) protein activity
Taxa (evidence): Rattus norvegicus (high), Mus musculus (high), Homo sapiens (moderate), mammals (high)
Life stages: All life stages (moderate)
Sex: Unspecific (high)

Name: Activation, Pregnane-X receptor, NR1I2
Key event 239, AOP-Wiki

Part of:
- Upregulation of Thyroid Hormone Catabolism via Activation of Hepatic Nuclear Receptors, and Subsequent Adverse Neurodevelopmental Outcomes in Mammals (AOP 8, as molecular initiating event)
- Pregnane X Receptor (PXR) activation leads to liver steatosis (AOP 517, as molecular initiating event)
- Activation, Pregnane-X receptor, NR1I2 leads to increased plasma low-density lipoprotein (LDL) cholesterol via increased cholesterol synthesis (AOP 545, as molecular initiating event)
- Activation, Pregnane-X receptor, NR1I2 leads to increased plasma low-density lipoprotein (LDL) cholesterol via increased PCSK9 protein expression (AOP 548, as molecular initiating event)

How it works:
Pregnane X receptor (PXR), also known as steroid NR subfamily 1, group I, member 2 (NR1I2), is a nuclear receptor that can be activated by pregnenolone and progesterone and many chemicals due to low specificity; once activated it binds to Retinoid X receptor (RXR) and increases upregulation of target genes (Mellor et al. 2016). PXR has an important role in lipid homeostasis by regulating the rate of lipid intake particularly through activation of cluster of differentiation 36, also known as platelet glycoprotein 4 [(CD36) (Zhou et al. 2006; Gwag et al. 2019)].

How it is measured or detected:
Effects of Pregnane X receptor (PXR) activation on expression of downstream genes can be investigating using transcriptomics and/or RT-qPCR approaches. The following ToxCast assays measure PXR activation: ATG_PXRE_CIS; ATG_PXR_TRANS; TOX21_PXR_agonist; ATG_mPXR_XSP2; NVS_NR_hPXR (U.S. EPA 2024). Indigo Biosciences sells a commercial assay for human PXR activation (INDIGO Biosciences 2024).

Taxonomic applicability:
Life Stage: All life stages.
Sex: Applies to both males and females.
Taxonomic: Appears to be present broadly in vertebrates, with most representative studies in mammals (humans, lab mice, lab rats). According to the evaluation of the plausible taxonomic domain of applicability (tDOA) by Haigis et al., 2023, PXR was found only to be conserved across mammalian species compared to the human (Homo sapiens) protein target using the U.S. Environmental Protection Agency's Sequence Alignment to Predict Across Species Susceptibility (SeqAPASS v6.0; seqapass.epa.gov/seqapass/) tool, while acknowledging the potential existence of interspecies differences in conservation. No structural protein conservation of amphibian, fish, reptilian or avian PXR was found.

References:
Gwag, T., Meng, Z., Sui, Y., Helsley, R.N., Park, S.-H., Wang, S., Greenberg, R.N., and Zhou, C. 2019. Non-nucleoside reverse transcriptase inhibitor efavirenz activates PXR to induce hypercholesterolemia and hepatic steatosis. Journal of Hepatology 70: 930–940.
Haigis A-C., Vergauwen L., Lalone C.A., Villeneuve D.L., O'Brien J.M., Knapen D. (2023). Cross-species applicability of an adverse outcome pathway network for thyroid hormone system disruption. Toxicol Sci. 195, 1-27.
INDIGO Biosciences. 2024. Retrieved from https://indigobiosciences.com/product/human-pxr-reporter-assay-kit/.
LaLone, C.A., Villeneuve, D.L., Doering, J.A., Blackwell, B.R., Transue, T.R., Simmons, C.W., Swintek, J., Degitz, S.J., Williams, A.J., and Ankley, G.T. 2018. Evidence for Cross Species Extrapolation of Mammalian-Based High-Throughput Screening Assay Results. Environmental Science and Technology 52: 13960−13971.
Mellor, C.L., Steinmetz, F.P., and Cronin, T.D. 2016. The identification of nuclear receptors associated with hepatic steatosis to develop and extend adverse outcome pathways. Critical Reviews in Toxicology 46(2): 138-152. DOI:10.3109/10408444.2015.1089471.
U.S. EPA. 2024. ToxCast & Tox21 Summary Files from invitrodb_v4. Retrieved from https://www.epa.gov/chemical-research/toxicity-forecaster-toxcasttm-data.
Zhou, J., Zhai, Y., Mu, Y., Gong, H., Uppal, H., Toma, D., Ren, S., Evans, R.M., and Xie, W. 2006. A Novel Pregnane X Receptor-mediated and Sterol Regulatory Element-binding Protein-independent lipogenic pathway. The Journal of Biological Chemistry 281(21): 15013–15020.
NOTE: Italics indicate edits from John Frisch June 2024